Equation: phthalate + NADH + O2 + H(+) = cis-4,5-dihydroxycyclohexa-2,6-diene-1,2-dicarboxylate + NAD(+)
Left side:
- phthalate [phthalate(2−)]: CHEBI:17563; formula C8H4O4, charge -2; SMILES O=C([O-])c1ccccc1C(=O)[O-]
- NADH [NADH(2−)]: CHEBI:57945; formula C21H27N7O14P2, charge -2; SMILES NC(=O)C1=CN([C@@H]2O[C@H](COP(=O)([O-])OP(=O)([O-])OC[C@H]3O[C@@H](n4cnc5c(N)ncnc54)[C@H](O)[C@@H]3O)[C@@H](O)[C@H]2O)C=CC1
- O2 [dioxygen]: CHEBI:15379; formula O2, charge 0; SMILES O=O
- H(+) [hydron]: CHEBI:15378; formula H, charge 1; SMILES [H+]
Right side:
- cis-4,5-dihydroxycyclohexa-2,6-diene-1,2-dicarboxylate [cis-4,5-dihydroxycyclohexa-2,6-diene-1,2-dicarboxylate(2−)]: CHEBI:58237; formula C8H6O6, charge -2; SMILES O=C([O-])C1=C[C@@H](O)[C@@H](O)C=C1C(=O)[O-]
- NAD(+) [NAD(1−)]: CHEBI:57540; formula C21H26N7O14P2, charge -1; SMILES NC(=O)c1ccc[n+]([C@@H]2O[C@H](COP(=O)([O-])OP(=O)([O-])OC[C@H]3O[C@@H](n4cnc5c(N)ncnc54)[C@H](O)[C@@H]3O)[C@@H](O)[C@H]2O)c1
Reaction SMILES (left to right): O=C([O-])C1=CC=CC=C1C(=O)[O-].NC(=O)C1=CN([C@@H]2O[C@H](COP(=O)([O-])OP(=O)([O-])OC[C@H]3O[C@@H](N4C=NC5=C4N=CN=C5N)[C@H](O)[C@@H]3O)[C@@H](O)[C@H]2O)C=CC1.O=O.[H+]>>O=C([O-])C1=C[C@@H](O)[C@@H](O)C=C1C(=O)[O-].NC(=O)C1=CC=C[N+]([C@@H]2O[C@H](COP(=O)([O-])OP(=O)([O-])OC[C@H]3O[C@@H](N4C=NC5=C4N=CN=C5N)[C@H](O)[C@@H]3O)[C@@H](O)[C@H]2O)=C1
Status: approved, chemically balanced.

Enzymes curated in Swiss-Prot (2 proteins, 1 organisms):
- Pseudomonas putida (Arthrobacter siderocapsulatus): pht2 (Q05182); pht3 (Q05183)

Literature: PMID:15835907, PMID:3805038, PMID:2280719, PMID:15461452

Enzyme classification: EC 1.14.12.7, phthalate 4,5-dioxygenase
Gene Ontology function: GO:0018620 phthalate 4,5-dioxygenase activity
Cross-references: KEGG R03630
Rhea entry RHEA:17489.
